MNXR132484: glyceraldehyde-3-phosphate dehydrogenase (NADP(+))

Reaction: D-glyceraldehyde 3-phosphate + beta-Nicotinamide adenine dinucleotide-2', 3'-cyclic monophosphate + H2O = Reduced beta-nicotinamide adenine dinucleotide-2', 3'-cyclic monophosphate + (2R)-3-phosphoglycerate
Not balanced or not checked.
Compounds:
- D-glyceraldehyde 3-phosphate (MNXM1372045; chebi:59776), C3H5O6P, charge -2, SMILES O=C[C@H](O)COP(=O)([O-])[O-]
- beta-Nicotinamide adenine dinucleotide-2', 3'-cyclic monophosphate (MNXM167317; sabiorkM:29647)
- H2O (WATER; mnx:WATER), H2O, charge 0, SMILES [H]O[H]
- Reduced beta-nicotinamide adenine dinucleotide-2', 3'-cyclic monophosphate (MNXM168987; sabiorkM:29646)
- (2R)-3-phosphoglycerate (MNXM727604; chebi:58272), C3H4O7P, charge -3, SMILES O=C([O-])[C@H](O)COP(=O)([O-])[O-]
EC numbers: 1.2.1.9 (glyceraldehyde-3-phosphate dehydrogenase (NADP(+)))

The same reaction in each source database:
- SABIO-RK 13945: D-Glyceraldehyde 3-phosphate + H2O + beta-Nicotinamide adenine dinucleotide-2', 3'-cyclic monophosphate = Glycerate 3-phosphate + H+ + Reduced beta-nicotinamide adenine dinucleotide-2', 3'-cyclic monophosphate
